Reaction: L-asparagine [side 1] + Na(+) [side 1] + L-tyrosine [side 2] = L-asparagine [side 2] + Na(+) [side 2] + L-tyrosine [side 1]
Mass and charge balanced. Transport between compartments.
Compounds:
- L-asparagine (MNXM1107821; chebi:58048), C4H8N2O3, charge 0, SMILES NC(=O)C[C@H]([NH3+])C(=O)[O-]
- Na(+) (MNXM27; chebi:29101), Na, charge 1, SMILES [Na+]
- L-tyrosine (MNXM76; chebi:58315), C9H11NO3, charge 0, SMILES [NH3+][C@@H](CC1=CC=C(O)C=C1)C(=O)[O-]

The same reaction in each source database:
- BiGG: L-Asparagine [cytosol] + Sodium [cytosol] + L-Tyrosine [extracellular] = L-Tyrosine [cytosol] + L-Asparagine [extracellular] + Sodium [extracellular]
- VMH: Sodium [extracellular] + L-asparagine [extracellular] + L-tyrosine [cytosol] => Sodium [cytosol] + L-asparagine [cytosol] + L-tyrosine [extracellular]

Names: Y+LAT2 Utilized transport

Source identifiers: BiGG r1844, VMH r1844
MetaNetX MNXR105763
